# EIF6
Organism: Homo sapiens

Complexes listed under this subunit:
- HT_DM_Cluster38: PES1, RRP1, EIF6, BOP1, RRP1B, MRPL2, WDR74, MAK16, GTPBP4, WDR12 [Compleat; PMID 22036573]